# NEUROD2 (neuronal differentiation 2)

Organism: Homo sapiens
Source: CollecTRI
Content: signed transcription factor to target gene interactions collected from curated and text-mined resources

Activated targets (5):
- INS (insulin): GEREDB; PMID 10640683
- ITPR1 (inositol 1,4,5-trisphosphate receptor type 1): ExTRI, GEREDB; PMID 10098882
- ITPR3 (inositol 1,4,5-trisphosphate receptor type 3): GOA; PMID 10098882
- SCRT1 (scratch family transcriptional repressor 1): ExTRI, GEREDB; PMID 11687288
- ZEB1 (zinc finger E-box binding homeobox 1): GEREDB; PMID 20346398

Repressed targets (1):
- REST (RE1 silencing transcription factor): NTNU curated; PMID 20346398

Targets with no sign in the literature, counted as activated by default (7):
- PDYN (prodynorphin): GEREDB; PMID 18721803
- PKN1 (protein kinase N1): ExTRI; PMID 10640683
- NEUROD2 (neuronal differentiation 2): ExTRI; PMID 8816493
- GAL (galanin and GMAP prepropeptide): GEREDB; PMID 18721803
- GAP43 (growth associated protein 43): ExTRI; PMID 8816493
- NEUROD1 (neuronal differentiation 1): ExTRI; PMID 21593321, 8816493
- CDKN2A (cyclin dependent kinase inhibitor 2A): HTRI; PMID 19340300
